Primary metabolic pathways underlying exogenous H₂S-mediated salt stress responses in R
Integrated physiological, transcriptomic, and metabolomic analyses elucidate the mechanism of salt tolerance in Reaumuria soongorica mediated by exogenous H₂S. Hanghang Liu, et al. BMC Plant Biol. 2026;26(NA). PMC12777452, F10

Primary metabolic pathways underlying exogenous H₂S-mediated salt stress responses in R. soongorica roots. The main metabolic pathways of R. soongorica roots under different treatments: (A) arginine and proline metabolism and (B) starch and sucrose metabolism
